L-fucose kinase (gene FUK, UniProt Q8N0W3, HMDBP00255, locus 16q22.1); also called Fucokinase

Organism: Homo sapiens
Type: enzyme
EC: 2.7.1.52
General function: Involved in ATP binding
Specific function: Takes part in the salvage pathway for reutilization of fucose from the degradation of oligosaccharides.
Domains: Fucokinase (PF07959), GHMP_kinases_C (PF08544), GHMP_kinases_N (PF00288)

Reactions
reaction R03161 (experimental data)

Associated metabolites
Fucose 1-phosphate; L-Fucose; Adenosine triphosphate; ADP

Pathways
Amino sugar and nucleotide sugar metabolism (map00520); Fructose and mannose metabolism (map00051); Fructose and mannose metabolism (map00051); Fructose intolerance, hereditary (SMP00725); Fructosuria (SMP00561)

Gene Ontology
Cellular component: cytoplasm
Component: cell part; intracellular part; cytoplasm
Function: binding; catalytic activity; transferase activity; transferase activity, transferring phosphorus-containing groups; kinase activity; nucleoside binding; purine nucleoside binding; adenyl nucleotide binding; adenyl ribonucleotide binding; atp binding; phosphotransferase activity, alcohol group as acceptor
Molecular function: ATP binding; fucokinase activity
Process: metabolic process; cellular metabolic process; phosphorus metabolic process; phosphate metabolic process; phosphorylation

References
PMID 14702039, PMID 15489334, PMID 12056818